acetyl-CoA biosynthesis from citrate

Organism: Arabidopsis thaliana
Source: AraCyc PMN 17

Steps:
1. citrate + coenzyme A + ATP => oxaloacetate + acetyl-CoA + phosphate + ADP (EC 2.3.3.8; ATP-CITRATE-PRO-S--LYASE-RXN)
   enzyme: ATP-citrate lyase, encoded by ACLA-1 (AT1G10670.3), ACLA-3 (AT1G09430), ACLB-1 (AT3G06650)
   enzyme: ATP citrate synthase, encoded by AT1G60810

Genes (5): ACLA-1, ACLA-3, ACLB-1, ACLA-2, ACLB-2

Identifier: PWY-5172
Pathway class: Acetyl-CoA Biosynthesis
Part of: superpathway of acetyl-CoA biosynthesis
Linked pathways: acetyl-CoA -> mevalonate pathway I (eukaryotes and bacteria) -> cuticular wax biosynthesis -> very long chain fatty acid biosynthesis I
Expected taxonomic range: Magnoliopsida
References: PMID 12631264, 11171137, 0012376641

Summary:
Supporting evidence for this pathway in Arabidopsis thaliana col: This pathway is on the list of Common Viridiplantae Pathways (CVP) generated for the COMET project, which includes pathways that are thought to be present in all or most Viridiplantae species including algae. All UPP pathways are automatically imported into databases regardless of Pathologic predictions. Summary from MetaCyc: Acetyl-CoA is a central metabolite that plays important roles in many aspects of metabolism. In plants, like in animals, mitochondrial acetyl-CoA feeds into the TCA cycle for the generation of energy and reducing power. In the plastid, acetyl-CoA serves as a substrate for de novo fatty acid biosynthesis. In the plant cell cytosol, acetyl-CoA (its derivative malonyl-CoA to be precise) is a precursor for the synthesis of very long chain fatty acids and many secondary metabolites including flavonoids and terpenoids. The distinct pools of acetyl-CoA are generated via different biosynthetic routes in plants. The mitochondrial and plastid acetyl-CoA pools are derived from pyruvate by pyruvate dehydrogenase complex (see pathway pyruvate decarboxylation to acetyl CoA I), whereas the cytosolic pool is derived from citrate in a reaction catalyzed by EC 2.3.3.8. Besides plants, the pathway for acetyl-CoA biosynthesis from cirate, illustrated here, also occurs in vertebrates. In vertebrates, de novo fatty acid biosynthesis and cholesterol genesis are cytosolic processes. The acetyl-CoA synthesized from citrate in the cytosol feeds into these processes.
